Glycan: (Gal)2 (GlcNAc)5 (LFuc)1 (Man)3 (Neu5Ac)2 (Asn)1
KEGG glycan G11357

[Properties]
  Mass: 2555.3 (Asn)
  Composition: (Gal)2 (GlcNAc)5 (LFuc)1 (Man)3 (Neu5Ac)2 (Asn)1

[References]
  Mandal TK and Mukhopadhyay C. Effect of glycosylation on structure and dynamics of MHC class I glycoprotein: a molecular dynamics study. PMID:11343276
